Selenoamino acid metabolism in Escherichia coli DH1
Subsystem of iECDH1ME8569_1439, a genome-scale metabolic model of Escherichia coli DH1. It holds 1 reaction and 1 gene.
The model file names no subsystems; reactions are grouped by the subsystem or pathway that their identifiers have in BiGG, VMH, KEGG or MetaCyc, so a group may be only a fragment of its pathway.

reaction | equation | compartment | EC | gene rule | PMID
Selenophosphate synthase | ATP + H2O + Selenide → AMP + Phosphate + Selenophosphate | cytosol | 2.7.9.3 | selD [ECDH1ME8569_1708] | -